MNXR191844: S-adenosyl-L-methionine:(indol-3-yl)pyruvate C-methyltransferase

Reaction: S-adenosyl-L-homocysteine + 3-(indol-3-yl)-2-oxobutyric acid = S-adenosyl-L-methionine + indole-3-pyruvate
Mass and charge balanced.
Compounds:
- S-adenosyl-L-homocysteine (MNXM1102167; chebi:57856), C14H20N6O5S, charge 0, SMILES NC1=NC=NC2=C1N=CN2[C@@H]1O[C@H](CSCC[C@H]([NH3+])C(=O)[O-])[C@@H](O)[C@H]1O
- 3-(indol-3-yl)-2-oxobutyric acid (MNXM1105128; chebi:28549), C12H11NO3, charge 0, SMILES CC(C(=O)C(=O)O)C1=CNC2=CC=CC=C21
- S-adenosyl-L-methionine (MNXM1363767; chebi:59789), C15H23N6O5S, charge 1, SMILES C[S+](CC[C@H]([NH3+])C(=O)[O-])C[C@H]1O[C@@H](N2C=NC3=C2N=CN=C3N)[C@H](O)[C@@H]1O
- indole-3-pyruvate (MNXM315; chebi:17640), C11H8NO3, charge -1, SMILES O=C([O-])C(=O)CC1=CNC2=C1C=CC=C2
EC numbers: 2.1.1.47 (indolepyruvate C-methyltransferase)

The same reaction in each source database:
- KEGG R01973 (S-adenosyl-L-methionine:(indol-3-yl)pyruvate C-methyltransferase): S-Adenosyl-L-methionine + Indolepyruvate <=> S-Adenosyl-L-homocysteine + 3-Methylindolepyruvate
- ModelSEED rxn01449 (S-Adenosyl-L-methionine:(indol-3-yl)pyruvate C-methyltransferase; R01973): S-Adenosyl-L-methionine + Indolepyruvate = S-Adenosyl-homocysteine + H+ + 3-Methylindolepyruvate
